L-lysine biosynthesis via DAP pathway in Phocaeicola vulgatus (strain ATCC 8482 / DSM 1447 / JCM 5826 / CCUG 4940 / NBRC 14291 / NCTC 11154) (Bacteroides vulgatus)

Class: Amino-acid biosynthesis

Sub-pathway: (S)-tetrahydrodipicolinate from L-aspartate
Step 3 of 4: 4-hydroxy-tetrahydrodipicolinate synthase, gene dapA (BVU_3305), UniProt A6L5G7, EC 4.3.3.7
  L-aspartate 4-semialdehyde + pyruvate = (2S,4S)-4-hydroxy-2,3,4,5-tetrahydrodipicolinate + H2O + H(+) [RHEA:34171]
  Location: Cytoplasm
  Function: Catalyzes the condensation of (S)-aspartate-beta-semialdehyde [(S)-ASA] and pyruvate to 4-hydroxy-tetrahydrodipicolinate (HTPA).
  Evidence for the pathway: by sequence model

Sub-pathway: LL-2,6-diaminopimelate from (S)-tetrahydrodipicolinate (aminotransferase route)
Step 1 of 1: LL-diaminopimelate aminotransferase, gene dapL (BVU_4005), UniProt A6L7E4, EC 2.6.1.83
  (2S,6S)-2,6-diaminopimelate + 2-oxoglutarate = (S)-2,3,4,5-tetrahydrodipicolinate + L-glutamate + H2O + H(+) [RHEA:23988]
  Cofactors: pyridoxal 5'-phosphate
  Evidence for the pathway: by sequence model

Sub-pathway: DL-2,6-diaminopimelate from LL-2,6-diaminopimelate
Step 1 of 1: Diaminopimelate epimerase, gene dapF (BVU_4006), UniProt A6L7E5, EC 5.1.1.7
  (2S,6S)-2,6-diaminopimelate = meso-2,6-diaminopimelate [RHEA:15393]
  Location: Cytoplasm
  Function: Catalyzes the stereoinversion of LL-2,6-diaminopimelate (L,L-DAP) to meso-diaminopimelate (meso-DAP), a precursor of L-lysine and an essential component of the bacterial peptidoglycan.
  Evidence for the pathway: by sequence model
